Organism: Streptococcus pneumoniae (strain JJA)

Member: Queuine tRNA-ribosyltransferase, gene tgt (SPJ_2064), UniProt C1CGY8, EC 2.4.2.29
  7-aminomethyl-7-carbaguanine + guanosine(34) in tRNA = 7-aminomethyl-7-carbaguanosine(34) in tRNA + guanine [RHEA:24104]
  Cofactors: Zn(2+)
  Evidence for the pathway: by sequence model

Pathway: tRNA-queuosine biosynthesis (trna modification) in Streptococcus pneumoniae (strain JJA).
